L-asparagine biosynthesis in Salmonella paratyphi B (strain ATCC BAA-1250 / SPB7)

Class: Amino-acid biosynthesis

Sub-pathway: L-asparagine from L-aspartate (ammonia route)
Step 1 of 1: Aspartate--ammonia ligase, gene asnA (SPAB_04821), UniProt A9MXC1, EC 6.3.1.1
  L-aspartate + NH4(+) + ATP = L-asparagine + AMP + diphosphate + H(+) [RHEA:11372]
  Location: Cytoplasm
  Evidence for the pathway: by sequence model
